KCNH3 (Homo sapiens): relations recorded in Comparative Toxicogenomics Database
Gene-to-gene relations here were derived automatically, often by joining two papers through a shared chemical. They need not mean that one gene acts on the other.

KCNH3 has its expression controlled by TGFB1 [PMID 30165855].
KCNH3 has its state changed by F2 [PMID 2125206, 12193184]; TRPV6 [PMID 12193184, 19996302, 21146870]; UROD [PMID 12193184, 16325539].
KCNH3 is affected by 17beta-estradiol [PMID 30165855]; N(alpha)-methyl-L-tryptophan [PMID 31054353]; aflatoxin B1 [PMID 30157460]; aristolochic acid A [PMID 33212167]; atrazine [PMID 22378314]; barium(0); benzo[a]pyrene [PMID 27901495]; caesium atom; cisplatin [PMID 27392435]; copper(II) sulfate [PMID 19549813]; zoledronic acid [PMID 24714768].